# Integrin alpha11beta1 signaling
KEGG network element N01996, Homo sapiens
Type: Reference

## Definition
COL -> ITGA11+ITGB1 -> (Adaptor,FAK,Src)

## Steps
Step 1: COL (COL1A1, COL1A2, COL2A1, COL4A1, COL4A2, COL4A3, COL4A4, COL4A5, COL4A6, COL6A1, COL6A2, COL6A3, COL9A1, COL9A2, COL9A3, COL6A6, COL6A5) activates ITGA11+ITGB1.
Step 2: ITGA11+ITGB1 activates (Adaptor,FAK,Src) ((((FLNA, FLNB), (TLN1, TLN2), (ACTN4, ACTN1), PXN, VCL, (FERMT1, FERMT2, FERMT3), (PARVA, PARVB, PARVG), (LIMS1, LIMS2)), PTK2, SRC)).

## Genes
- COL1A1; collagen type I alpha 1 chain (GeneID 1277)
- COL1A2; collagen type I alpha 2 chain (GeneID 1278)
- COL2A1; collagen type II alpha 1 chain (GeneID 1280)
- COL4A1; collagen type IV alpha 1 chain (GeneID 1282)
- COL4A2; collagen type IV alpha 2 chain (GeneID 1284)
- COL4A3; collagen type IV alpha 3 chain (GeneID 1285)
- COL4A4; collagen type IV alpha 4 chain (GeneID 1286)
- COL4A5; collagen type IV alpha 5 chain (GeneID 1287)
- COL4A6; collagen type IV alpha 6 chain (GeneID 1288)
- COL6A1; collagen type VI alpha 1 chain (GeneID 1291)
- COL6A2; collagen type VI alpha 2 chain (GeneID 1292)
- COL6A3; collagen type VI alpha 3 chain (GeneID 1293)
- COL9A1; collagen type IX alpha 1 chain (GeneID 1297)
- COL9A2; collagen type IX alpha 2 chain (GeneID 1298)
- COL9A3; collagen type IX alpha 3 chain (GeneID 1299)
- COL6A6; collagen type VI alpha 6 chain (GeneID 131873)
- COL6A5; collagen type VI alpha 5 chain (GeneID 256076)
- ITGA11; integrin subunit alpha 11 (GeneID 22801)
- ITGB1; integrin subunit beta 1 (GeneID 3688)
- FLNA; filamin A (GeneID 2316)
- FLNB; filamin B (GeneID 2317)
- TLN1; talin 1 (GeneID 7094)
- TLN2; talin 2 (GeneID 83660)
- ACTN4; actinin alpha 4 (GeneID 81)
- ACTN1; actinin alpha 1 (GeneID 87)
- PXN; paxillin (GeneID 5829)
- VCL; vinculin (GeneID 7414)
- FERMT1; FERM domain containing kindlin 1 (GeneID 55612)
- FERMT2; FERM domain containing kindlin 2 (GeneID 10979)
- FERMT3; FERM domain containing kindlin 3 (GeneID 83706)
- PARVA; parvin alpha (GeneID 55742)
- PARVB; parvin beta (GeneID 29780)
- PARVG; parvin gamma (GeneID 64098)
- LIMS1; LIM zinc finger domain containing 1 (GeneID 3987)
- LIMS2; LIM zinc finger domain containing 2 (GeneID 55679)
- PTK2; protein tyrosine kinase 2 (GeneID 5747)
- SRC; SRC proto-oncogene, non-receptor tyrosine kinase (GeneID 6714)

## Network maps
- Integrin signaling (nt06548)

## Pathways
- Integrin signaling (hsa04518)

## References
- Goodman SL and Picard M. Integrins as therapeutic targets. Trends Pharmacol Sci 33:405-12 (2012) doi:10.1016/j.tips.2012.04.002
- Takada Y et al. The integrins. Genome Biol 8:215 (2007) doi:10.1186/gb-2007-8-5-215
- Pang X et al. Targeting integrin pathways: mechanisms and advances in therapy. Signal Transduct Target Ther 8:1 (2023) doi:10.1038/s41392-022-01259-6
